# beta-Thujaplicin
KEGG compound C09904
Also called: Hinokitiol; 4-Isopropyltropolone

Properties
  Formula: C10H12O2
  Exact mass: 164.0837
  Mol weight: 164.20

Classification
  Phytochemical compounds > Terpenoids > Monoterpenoids (C10) > Cyclic monoterpenes

Comment
  Same as: D04876

Cross-references
  CAS: 499-44-5
  PubChem: 12090
  KNApSAcK: C00003062
  NIKKAJI: J6.176J
